Organism: Rhizobiales
Source: RegPrecise 3
Regulator type: Transcription factor
Regulation mode: activator
Genomes: Bradyrhizobium japonicum USDA 110 (2 genes); Bradyrhizobium sp. BTAi1 (2 genes)
Most common sites: CTTAGAGTGCGCTCGAAG, CTTAGAGCGCGCTCGAAC

Regulated gene orthologs, most conserved first:
- nmlR (Carbonyl stress transcriptional regulator, MerR family): 2 of 2 genomes (bll4578, BBta_0836)
- pcaC (4-carboxymuconolactone decarboxylase (EC 4.1.1.44)): 2 of 2 genomes (bsl4577, BBta_0837)

Regulog: NmlR - Rhizobiales
Biological process: Carbonyl stress response
Effector: Diamide
Regulator family: MerR
